EC 3.5.1.93: glutaryl-7-aminocephalosporanic-acid acylase (BRENDA) (part 8 of 8)
Reaction: (7R)-7-(4-carboxybutanamido)cephalosporanate + H2O = (7R)-7-aminocephalosporanate + Glutarate

Stability:
- 45°C, pH 7.0, complete inactivation of soluble enzyme after 2 h, complete inactivation of enzyme immobilized on CNBr activated agarose and of enzyme immobilized on glyoxyl agarose, 35% inactivation of enzyme immobilized on amino-epoxy Sepabeads, 60% inactivation of enzyme immobilized on glutaraldehyde activated agarose, 70% inactivation of enzyme immobilized on epoxy Sepabeads; unidentified [Lopez-Gallego 2004]
- Eupergit C-immobilized acylase has a half-life of greater than 16 days; Pseudomonas sp. [Binder 1994]
- FP-IDA-Ni2+ resins-immobilized GLA is recycled 21times without significant loss of activity; Pseudomonas sp. [Zheng 2007a]
- immobilized mutant enzyme M269Y/C305S is effective in more than 60 cycles for the production of 7-aminocephalosporanate; Pseudomonas sp. [Yamada 1996]
- in the results of repeated batch production of 7-aminocephalosporanic acid, 50% activity of the initial cycle is maintained after recycled 24 times and the average conversion rate of cephalosporin reaches 98%; Pseudomonas sp. SE83 [Zhu 2011]
- maltose-binding protein improves the solubility of the enzyme; Pseudomonas sp. [Zhou 2007]
- the enzyme is thermostabilized by immobilization using epoxide silanization; Pseudomonas sp. [Lim 2006]
- the stability of the enzyme immobilized on silica gel modified with 3-aminopropyltriethoxysilane is significantly improved over its free form at lower pH values; Pseudomonas sp. [Park 2002]

Storage:
- 25°C, 4 weeks, mutant enzyme C305S loses 25% of its activity, mutant enzyme M269Y/C305S loses 25% of its activity; Pseudomonas sp. [Yamada 1996]

Crystal structure:
- hanging-drop vapor diffusion method using ammonium sulfate as a precipitating agent, crystal structures of the recombinant selenomethionyl native and S170A mutant precursor; Pseudomonas sp. GK16 [Kim 2003]
- hanging-drop vapour diffusion method, mutant enzymes Y202L, R226K, S170C and E159Q; Pseudomonas sp. [Kim 2006]
- ligand bound enzyme crystals grow at 21°C from hanging drops, binary complex structure of the enzyme with glutaryl-7-aminocephalosporanic acid and glutarate solved at 2.6 A and 2.5 A resolution, respectively, shows extensive interactions between the glutaryl moiety of glutaryl-7-aminocephalosporanic acid and the seven residues that form the side-chain pocket; Brevundimonas diminuta [Kim 2001a]
- polyethylene glycol 6000 as precipitant. The crystals are orthorhombic and have unit-cell parameters a = 141.41, b = 192.0, c = 80.75 A. They belong to a space group P2(1)2(1)2(1) and diffract to at least 2.7 A resolution; Pseudomonas sp. [Kinoshita 2000]
- preliminary crystals of the double mutant can be grown from 4% PEG 8000, 100 mM Tris-HCl, pH 8.5, carried out by vapour diffusion using hanging-drop method at 17.85°C, 1.57 A resolution; Pseudomonas sp. [Anandan 2010]
- recombinant wild-type enzyme, and unaltered mutant and selenomethionine-labeled mutant H57betaS/H70betaS enzyme, hanging drop vapour diffusion method, reservoir solutions containing 30% PEG, 20% glycerol, and 100 mM Tris, pH 8.0, for 2-4 h, the crystals are cryoprotected using paratone, X-ray diffraction structure determination and analysis at 1.57-2.48 A resolution, modeling; Pseudomonas sp. [Golden 2013]
- the crystals of Y202L mutants including intermediates, Y202L-I, Y202-II and Y202L-II, and Q168P and L379N are grown at 22°C using the hanging-drop vapor diffusion method. The three dimensional structures are determined at 2-2.5 A resolution. The pro-segments of the mutants undergo dynamic conformational changes during activation and adopt different loop conformations from one another. The autoproteolytic site is found to form catalytically competent conformation with a solvent water molecule, which is essentially conserved in the cephalosporin acylase mutants; Pseudomonas sp. GK16 [Cho 2009]
- vapour diffusion method. Binary complex structures with glutarate and glutaryl-7-aminocephalosporanic acid, solved at 2.6 A and 2.5 A resolution, respectively; Brevundimonas diminuta [Kim 2001a]
- vapour-diffusion method. A bipyramidal crystal form is obtained from a solution containing polyethylene glycol and CaCl2. The crystal is tetragonal with the space group P4(1)2(1)2 or P4(3)2(1)2 and the unit cell parameters are a = b = 73.5 A, c = 380.3 A; Pseudomonas sp. [Kwon 2000]

Cloning:
- a recombinant Escherichia coli strain simultaneously containing the maltose binding protein, the lysis genes and the target GLA gene in a same operon is constructed; Achromobacter xylosoxidans [Nupura 2008]
- cloned in Escherichia coli BL21(DE3) using a pET28-acy plasmid haboring the CPC acylase gene; Pseudomonas sp. SE83 [Zhu 2011]
- cloned in Escherichia coli BL21/DE3 using he pET23d plasmids harboring the cloned mature cephalosporin acylase gene from Pseudomonas sp. GK16 and the mutant genes E159M, D161N, D161L, L165N, Q168P, and L379N. The mutant proteins are overexpressed and purified; Pseudomonas sp. GK16 [Cho 2009]
- cloning in Escherichia coli strain DH5alpha, recombinant expression of His-tagged wild-type and mutant enzymes in Escherichia coli strains JM109(DE3) and BL21(DE3), optimization of the culture conditions for Escherichia coli JM109(DE3)/pET28-sCPCAcyA675G, overview; Pseudomonas sp. [Wang 2012]
- DNA and amino acid sequence determination and analysis, recombinant overexpression of the soluble enzyme in Escherichia coli strain BL21(DE3) using vector pET-28a, optimization of culture consitions in the upscaling to 2.0% w/v lactose inducing in YT medium at 25°C, resulting in over 50fold increased enzyme activity and 14470 U/l and 206 U/l/h, overview; Brevundimonas diminuta [Ma 2013]
- expressed in Bacillus subtilis and Escherichia coli strain JM 109; Brevibacillus laterosporus [Sonawane 2006]
- expressed in Escherichia coli; Brevundimonas diminuta [Khatuntseva 2008]
- expressed in Escherichia coli BL21 (DE3) cells; Brevundimonas diminuta [Khatuntseva 2007]
- expressed in Escherichia coli BL21 (DE3)/pET28GA01 cells; Pseudomonas sp. [Zheng 2007a]
- expressed in Escherichia coli BL21(DE3) cells; Pseudomonas sp. [Zhu 2011, Yin 2011, Wang 2012]
- expressed in Escherichia coli BL21(DE3)/pET-Acy cells; Pseudomonas sp. [Zhou 2007]
- expressed in Escherichia coli strain D11; Pseudomonas sp. [Zheng 2007b]
- expressed in Escherichia coli strain DH10B; Pseudomonas sp. [Otten 2007]
- expression in Escherichia coli; Brevundimonas diminuta, Pseudomonas sp. 130, Brevibacillus laterosporus [Oh 2003, Li 1998, Yau 2006]
- expression in Escherichia coli BL21/DE3; Pseudomonas sp. [Kim 2006]
- expression in Escherichia coli in a two-cistron system; Pseudomonas sp. [Ishiye 1992]
- expression in Escherichia coli. Semi-large-scale fermentation of recombinant enzyme; Pseudomonas sp. [Ishii 1995]
- expression of mutant enzymes in Escherichia coli; Pseudomonas sp. [Pollegioni 2005]
- full-length wild-type enzyme or the double mutant variant H296S/H309S are transformed in Escherichia coli BL21; Pseudomonas sp. [Anandan 2010]
- into the vector pET24 for expression in Escherichia coli BL21DE3 pLysS cells; Pseudomonas sp. [Volonte 2008]
- phylogenetic analysis, recombinant exxpression of wild-type and mutant enzymes in Escherichia coli strain BL21(DE3)pLysS; Pseudomonas sp. [Conti 2014]
- recombinant enzyme expression in Escherichia coli strain BL21(DE3)/pET-CPCAcy; Pseudomonas sp. SE83 [Luo 2018]
- recombinant expression in Escherichia coli strain BL21; Brevundimonas diminuta [Ma 2015]
- recombinant expression in in Escherichia coli JM109(DE3)/pET28, the enzyme performs self-activation; Pseudomonas sp. [Zhang 2014]
- recombinant expression of His-tagged enzyme in Escherichia coli strain BL21(DE3); Pseudomonas sp. SE83 [Xu 2018]
- recombinant expression of His6-tagged enzyme in Escherichia coli strain BL21(DE3); Pseudomonas sp. [Wei 2015]
- recombinant expression of His6-tagged enzyme in Escherichia coli strain BL21(DE3) under the control of the T7 promoter; Pseudomonas sp. SY-77-1 [Isogai 2015]
- recombinant expression of wild-type and mutant enzymes in Escherichia coli strain BL21(DE3); Pseudomonas sp. N176 [Tian 2017]
- recombinant expression of wild-type enzyme and of unaltered mutant and selenomethionine-labeled mutant H57betaS/H70betaS in Escherichia coli strain BL21(DE3)pLysS; Pseudomonas sp. [Golden 2013]

Purification:
- a modified chitin-binding domain-GLA fusion protein is affinity purified on chitin column by changing the salt concentration of binding and elution buffer; Brevundimonas diminuta [Khatuntseva 2008]
- acetone precipitation and Sepharose CM column chromatography; Pseudomonas sp. [Yin 2011]
- ammonium sulfate precipitation, chitin granula column chromatography, and Co2+-iminodiacetic acid-Sepharose column chromatography; Brevundimonas diminuta [Khatuntseva 2007]
- ammonium sulfate precipitation, DEAE-Sepharose column chromatography, TEAE-cellulose chromatography, Toyopearl HW65F column chromatography, CM Toyopearl 650 column chromatography, Sephadex G-200 gel filtration, Q-Sepharose column chromatography, hydroxyapatite column chromatography, SP-Trisacryl gel filtration, and Sephacryl S-300gel filtration; Arthrobacter sp. [Sonawane 2006]
- ammonium sulfate precipitation, Toyopearl HW65F column chromatography, and CM Toyopearl 650 column chromatography; Brevibacillus laterosporus, Brevundimonas diminuta [Sonawane 2006]
- by HiTrap chelating affinity chromatography; Pseudomonas sp. [Volonte 2008]
- Cu2+-immobilized iminodiacetic acid column chromatography; Pseudomonas sp. [Zhu 2011]
- Ni2+-HiTrap chelating column chromatography and Cu2+-immobilized iminodiacetic acid affinity chromatography; Pseudomonas sp. [Wang 2012]
- overexpressed mutant protein; Pseudomonas sp. GK16 [Cho 2009]
- recombinant; Brevibacillus laterosporus [Yau 2006]
- recombinant enzyme; Pseudomonas sp., Brevibacillus laterosporus, Brevundimonas diminuta [Zhang 2005, Aramori 1992]
- recombinant His-tagged enzyme from Escherichia coli strain BL21(DE3) by nickel affinity chromatography and desalting gel filtration; Pseudomonas sp. SE83 [Xu 2018]
- recombinant His-tagged wild-type and mutant enzymes from Escherichia coli by nickel affinity chromatography; Pseudomonas sp. [Wang 2012]
- recombinant His6-tagged enzyme from Escherichia coli strain BL21(DE3) by nickel affinity chromatography and dialysis; Pseudomonas sp. SY-77-1 [Isogai 2015]
- recombinant protein, to high purity by immobilized metal affinity chromatography, 56% recovery; Pseudomonas sp. SE83 [Zhu 2011]
- recombinant wild-type and mutant enzymes from Escherichia coli strain BL21(DE3)pLysS; Pseudomonas sp. [Golden 2013]
- several chemical treatment techniques commonly used for protein extraction are investigated for recovering glutaryl-7-aminocephalosporanic acid acylase (GLA) from recombinant Escherichia coli cells, best results are obtained by the combined use of 0.5% w/v cetyltrimethylammonium bromide (CTAB) and 0.3 M KCl at 10°C for 12 h, method evaluation and optimization of all extraction parameters, detailed overview; Brevundimonas diminuta [Ma 2015]
- TALON affinity resin column chromatography; Pseudomonas sp. [Zheng 2007a]

Application:
- biotechnology (a biological and colometric method is evaluated for determination of cephalosporin acylase product in bacteria); Pseudomonas sp. [Tanomand 2009]
- biotechnology (with an aim to increase the yield of 7-aminocephalosporanic acid production, a stepwise strategy, statistical medium is applied for optimizing the medium composition for the production of CPC acylase); Micrococcus luteus [Gaurav 2010]
- industry (cephalosporin C acylase (CCA), a proton-forming enzyme, is an important industrial enzyme that can directly catalyze the substrate cephalosporin C (CPC) to 7-aminocephalosporanic acid (7-ACA), which is an intermediate in many types of synthetic cephalosporins. Immobilized CCA on porous carriers is applied in industry for the production of 7-ACA because of its high efficiency and environmentally friendly nature compared with the chemical process and two-step enzymatic process involving two enzymes. Mutational improvement of catalytic efficiency and operational stability); Pseudomonas sp. [Luo 2017]
- industry (great potential for industrial application of the lysis genes-assisted cell disruption); Achromobacter xylosoxidans [Nupura 2008]
- industry (the huge production of engineered GLA produced in Escherichia coli under optimized conditions makes this enzyme an economic tool to be used in bioconversion processes at the industrial level, e.g., in 7-ACA production); Pseudomonas sp. [Volonte 2008]
- pharmacology (the product of the reaction 7-aminocephalosporanic acid is a starting material for semisynthetic cephalosporin antibiotics. High thermal stability of the enzyme immobilized on silica gels indicates that it can be successfully used for the production of 7-aminocephalosporanic acid on an industrial scale); Pseudomonas sp. [Park 2002]
- synthesis (D-amino acid oxidase in the permeabilized Pichia pastoris cells and immobilized glutaryl-7-aminocephalosporanic acid acid acylase on support, are employed to convert cephalosporin to 7-aminocephalosporanic acid in a single reactor); Escherichia coli [Tan 2006]
- synthesis (antibiotic acylases are key enzymes for the industrial production of antibiotic drugs); Pseudomonas sp. SY-77-1 [Isogai 2015]
- synthesis (biocatalytic synthesis by the cephalosporin acylase from Pseudomonas sp. strain N176 is a promising alternative to chemical semisynthesis of cephalosporins antibiotics); Pseudomonas sp. N176 [Ferrario 2019]
- synthesis (bioconversion of cephalosporin C into 7-aminocephalosporanate); Pseudomonas sp. [Pollegioni 2005]
- synthesis (cephalosporin C acylase (CCA), a proton-forming enzyme, is an important industrial enzyme that can directly catalyze the substrate cephalosporin C (CPC) to 7-aminocephalosporanic acid (7-ACA), which is an intermediate in many types of synthetic cephalosporins. Immobilized CCA on porous carriers is applied in industry for the production of 7-ACA because of its high efficiency and environmentally friendly nature compared with the chemical process and two-step enzymatic process involving two enzymes); Pseudomonas sp. [Luo 2017]
- synthesis (enzymatic production of 7-aminocephalosporanate. Construction of site-directed mutants with enhanced activity and stability); Pseudomonas sp. [Zhang 2005]
- synthesis (immobilized mutant enzyme M269Y/C305S may be a promising enzyme in one-step enzymatic production of 7-aminocephalosporanate from cephalosporin C); Pseudomonas sp. [Yamada 1996]
- synthesis (immobilzation on LX-1000EP, an epoxy support, with a recovery of 33.8% and an activity of 81 U/g wet resin, suggesting a potential in industrial 7-aminocephalosporanic acid production. Under optimal conditions, a very high 7-aminocephalosporanic acid yield of 96.6% is obtained within 60 min); Pseudomonas sp. SE83 [Zhu 2011]
- synthesis (mutant enzyme M269Y may be a promising enzyme in the one-step enzymic production of 7-amino-cephalosporanic acid from cephalosporin C); Pseudomonas sp. [Ishii 1995]
- synthesis (production of 7-aminocephalosporanate on a large scale at 25°C using enzyme immobilized by epoxide silanization); Pseudomonas sp. [Lim 2006]
- synthesis (the enzyme is used for production of the important cephalosporin antibiotic 7-aminocephalosporanic acid (7-ACA). 7-ACA is an important cephalosporin nucleus for the synthesis of many widely used beta-lactam antibiotics); Pseudomonas sp. SE83 [Xu 2018]
- synthesis (the enzyme mutant may be suitable for industrial application of the mono-step process for cephalosporin C conversion to (7R)-7-aminocephalosporanate, which is the precursor for production of semisynthetic cephalosporins); Pseudomonas sp. [Conti 2014]

Names used:
- 7beta-(4-carboxybutanamido)cephalosporanic acid acylase; Brevundimonas diminuta [Kim 2001a]
- AcyI; Pseudomonas sp. SE83 [Chang 2019, Luo 2018, Xu 2018]
- acylase ACY 1 proenzyme (UniProt); Pseudomonas sp. SE83 [Chang 2019, Luo 2018, Xu 2018]
- adipyl-cephalosporin acylase; Pseudomonas sp. [Otten 2007]
- antibiotic acylase; Pseudomonas sp. SY-77-1 [Isogai 2015]
- CA; Brevundimonas diminuta [Kim 2001a]
- CCA; Achromobacter xylosoxidans, Pseudomonas sp., Pseudomonas sp. D13, Pseudomonas sp. SE83 [Nupura 2008, Luo 2014, Jobanputra 2015, Wei 2015, Luo 2017, Chang 2019, Luo 2018, Xu 2018]
- cephalorin acylase; Pseudomonas sp. [Anandan 2010]
- cephalosporin acylase; Brevundimonas diminuta, Pseudomonas sp. SY-77-1, Pseudomonas sp., Pseudomonas putida, Sphingomonas paucimobilis, Aeromonas sp., Flavobacterium sp., Rhizobium viscosum, Paecilomyces sp. (in: Eurotiomycetes), Pseudomonas sp. N176 [Kim 2001a, Otten 2004, Kim 2006, Sonawane 2006, Zheng 2007a, Tanomand 2009, Yin 2011, Wang 2012, Golden 2013, Isogai 2015, Ferrario 2019]
- cephalosporin acylase (a member of the N-terminal nucleophile hydrolase family); Pseudomonas sp. GK16 [Cho 2009]
- cephalosporin acylase (glutaryl-7-ACA acylases and cephalosporin acylases have been collectively referred to as cephalosporin acylases because they all have either glutaryl-7-aminocephalosporanic acid or cephalosporin C as their substrates); Achromobacter xylosoxidans [Sonawane 2006]
- cephalosporin acylase II; Pseudomonas sp. [Wang 2012]
- cephalosporin C acylase; Pseudomonas sp., Brevundimonas diminuta, Brevibacillus laterosporus, Achromobacter xylosoxidans, Pseudomonas sp. SE83, Pseudomonas sp. N176, Pseudomonas sp. D13 [Yamada 1996, Kim 2001a, Aramori 1992, Nupura 2008, Zhu 2011, Wang 2012, Luo 2014, Conti 2014, Zhang 2014, Tian 2017, Jobanputra 2015, Wei 2015, Luo 2017, Chang 2019, Conti 2015, Luo 2018, Xu 2018]
- cephalosporin-C acylase; Micrococcus luteus [Gaurav 2010]
- CephC acylase; Pseudomonas sp. N176 [Conti 2015]
- class III acylase; Pseudomonas sp. [Golden 2013]
- class III GA; Pseudomonas sp. [Golden 2013]
- class III glutaryl acylase; Pseudomonas sp. [Golden 2013]
- CPC acylase; Micrococcus luteus, Pseudomonas sp., Pseudomonas sp. SE83 [Gaurav 2010, Zhu 2011, Wang 2012]
- CPCAcy; Pseudomonas sp. [Wang 2012, Zhang 2014]
- GA; Brevundimonas diminuta [Kim 2001a]
- GAR (commercial preparation); Pseudomonas sp. [Rosini 2012]
- GCA; Pseudomonas sp. GK16, Brevundimonas diminuta [Kim 2003, Kim 2001a]
- GL-7-ACA acylase; Pseudomonas sp., Pseudomonas sp. 130, Pseudomonas nitroreducens, Brevundimonas diminuta [Zhang 2005, Zhang 2004, Park 2002, Lee 1998, Kim 2001a, Lim 2006, Zhou 2007, Zheng 2007a, Zheng 2007b]
- GL-7ACA acylase; Pseudomonas sp. 130 [Li 1998]
- Gl7ACA acylase; Brevundimonas diminuta [Khatuntseva 2007]
- GLA; Pseudomonas sp., Brevundimonas diminuta [Zhou 2007, Zheng 2007a, Khatuntseva 2008, Ma 2013, Ma 2015]
- glutaryl 7-amino cephalosporanic acid acylase; Pseudomonas sp. 130 [Li 1998]
- glutaryl 7-aminocephalosporanic acid acylase; Pseudomonas sp. GK16 [Kim 2003]
- glutaryl 7-aminocephalosporanic acid acylase (UniProt); Pseudomonas sp. SY-77-1 [Isogai 2015]
- glutaryl acylase; Pseudomonas sp. [Rosini 2012, Golden 2013, Conti 2014]
- glutaryl-7-(7-aminocephalosporanic acid) acylase; Pseudomonas sp. [Golden 2013]
- glutaryl-7-ACA acylase; Brevundimonas diminuta, unidentified, Pseudomonas sp. [Kim 2001a, Biffi 2002, Rosini 2012, Golden 2013]
- glutaryl-7-ACA acylase (glutaryl-7-ACA acylases and cephalosporin acylases have been collectively referred to as cephalosporin acylases because they all have either glutaryl-7-aminocephalosporanic acid or cephalosporin C as their substrates); Pseudomonas sp., Pseudomonas putida, Bacillus sp. (in: Bacteria), Arthrobacter sp., Brevibacillus laterosporus, Sphingomonas paucimobilis, Burkholderia cepacia, Aeromonas sp., Flavobacterium sp., Brevundimonas diminuta, Achromobacter xylosoxidans, Pseudomonas nitroreducens, Rhizobium viscosum, Paecilomyces sp. (in: Eurotiomycetes) [Sonawane 2006]
- glutaryl-7-amino cephalosporanic acid acylase; Pseudomonas sp. 130 [Mao 2004]
- glutaryl-7-aminocephalosporanic acid acylase; Pseudomonas sp., Brevundimonas diminuta, unidentified, Achromobacter xylosoxidans, Pseudomonas sp. N176 [Binder 1994, Kim 2001a, Raimondi 2003, Zhou 2007, Khatuntseva 2008, Nupura 2008, Volonte 2008, Ma 2013, Ma 2015, Conti 2015]
- glutaryl-7-aminocephalosporanic acid acylase (activity of gamma-glutamyltranspeptidase); Bacillus subtilis [Suzuki 2010]
- glutaryl-7-aminocephalosporic acid acylase; Brevundimonas diminuta [Khatuntseva 2007]
- J1 acylase; Brevibacillus laterosporus [Yau 2006]
- N176 cephalosporin C acylase; Pseudomonas sp. N176 [Tian 2017]
- sCPCAcy; Pseudomonas sp. [Wang 2012]
- VAC; Pseudomonas sp., Pseudomonas sp. N176 [Rosini 2012, Golden 2013, Conti 2015]
- VAC acylase; Pseudomonas sp. [Golden 2013, Conti 2014]

References:
[Kinoshita 2000] Kinoshita, T.; Tada, T.; Saito, Y.; Ishii, Y.; Sato, A.; Murata, M. Crystallization and preliminary X-ray analysis of cephalosporin C acylase from Pseudomonas sp. strain N176 (2000), Acta Crystallogr. Sect. D, 56, 458-459.
[Yamada 1996] Yamada, H.; Ishii, Y.; Noguchi, Y.; Miura, T.; Mori, T.; Saito, Y. Protein engineering of a cephalosporin C acylase (1996), Ann. N. Y. Acad. Sci., 799, 74-81.
[Binder 1994] Binder, R.; Brown, J.; Romancik, G. Biochemical characterization of a glutaryl-7-aminocephalosporanic acid acylase from Pseudomonas strain BL072 (1994), Appl. Environ. Microbiol., 60, 1805-1809.
[Zhang 2005] Zhang, W.; Liu, Y.; Zheng, H.; Yang, S.; Jiang, W. Improving the activity and stability of GL-7-ACA acylase CA130 by site-directed mutagenesis (2005), Appl. Environ. Microbiol., 71, 5290-5296.
[Oh 2003] Oh, B.; Kim, M.; Yoon, J.; Chung, K.; Shin, Y.; Lee, D.; Kim, Y. Deacylation activity of cephalosporin acylase to cephalosporin C is improved by changing the side-chain conformations of active-site residues (2003), Biochem. Biophys. Res. Commun., 310, 19-27.
[Zhang 2004] Zhang, W.; Huang, X.; Zhao, G.; Jiang, W. Affinity labeled glutaryl-7-amino cephalosporanic acid acylase C130 can hydrolyze the inhibitor during crystallization (2004), Biochem. Biophys. Res. Commun., 313, 555-558.
[Park 2002] Park, S.W.; Choi, S.Y.; Chung, K.H.; H43ong, S.I.; Kim, S.W. Characteristics of GL-7-ACA acylase immobilized on silica gel through silanization (2002), Biochem. Eng. J., 11, 87-93.
[Kim 2003] Kim, J.K.; Yang, I.S.; Rhee, S.; Dauter, Z.; Lee, Y.S.; Park, S.S.; Kim, K.H. Crystal structures of glutaryl 7-aminocephalosporanic acid acylase: insight into autoproteolytic activation (2003), Biochemistry, 42, 4084-4093.
[Ishiye 1992] Ishiye, M.; Niwa, M. Nucleotide sequence and expression in Escherichia coli of the cephalosporin acylase gene of a Pseudomonas strain (1992), Biochim. Biophys. Acta, 1132, 233-239.
[Lee 1998] Lee, Y.H.; Chang, T.S.; Liu, H.J.; Chu, W.S. An acidic glutaryl-7-aminocephalosporanic acid acylase from Pseudomonas nitroreducens (1998), Biotechnol. Appl. Biochem., 28, 113-118.
[Kim 2001a] Kim, Y.; Hol, W.G. Structure of cephalosporin acylase in complex with glutaryl-7-aminocephalosporanic acid and glutarate: insight into the basis of its substrate specificity (2001), Chem. Biol., 8, 1253-1264.
[Otten 2004] Otten, L.G.; Sio, C.F.; van der Sloot, A.M.; Cool, R.H.; Quax, W.J. Mutational analysis of a key residue in the substrate specificity of a cephalosporin acylase (2004), Chembiochem, 5, 820-825.
[Ishii 1995] Ishii, Y.; Saito, Y.; Fujimura, T.; Sasaki, H.; Noguchi, Y.; Yamada, H.; Niwa, M.; Shimomura, K. High-level production, chemical modification and site-directed mutagenesis of a cephalosporin C acylase from Pseudomonas strain N176 (1995), Eur. J. Biochem., 230, 773-778.
[Lopez-Gallego 2004] Lopez-Gallego, F.; Betancor, L.; Hidalgo, A.; Mateo, C.; Guisan, J.M.; Fernandez-Lafuente, R. Optimization of an industrial biocatalyst of glutaryl acylase: Stabilization of the enzyme by multipoint covalent attachment onto new amino-epoxy Sepabeads (2004), J. Biotechnol., 111, 219-227.
[Aramori 1992] Aramori, I.; Fukagawa, M.; Tsumura, M.; Iwami, M.; Ono, H.; Ishitani, Y.; Koji, H.; Kohsaka, M.; Ueda, Y.; Imanaka, H. Comparative characterization of new glutaryl 7-ACA and cephalosporin C acylases (1992), J. Ferment. Bioeng., 73, 185-192.
[Biffi 2002] Biffi, S.; De Martin, L.; Ebert, C.; Gardossi, L.; Linda, P. Glutaryl-7-ACA acylase catalyses the synthesis of amide bond in heterogeneous substrate mixtures (2002), J. Mol. Catal. B, 19-20, 135-141.
[Kwon 2000] Kwon, T.H.; Rhee, S.; Lee, Y.S.; Park, S.S.; Kim, K.H. Crystallization and preliminary X-Ray diffraction analysis of glutaryl-7-aminocephalosporanic acid acylase from Pseudomonas sp. GK16 (2000), J. Struct. Biol., 131, 79-81.
[Li 1998] Li, Y.; Jiang, W.; Yang, Y.; Zhao, G.; Wang, E. Overproduction and purification of glutaryl 7-amino cephalosporanic acid acylase (1998), Protein Expr. Purif., 12, 233-238.
[Mao 2004] Mao, X.; Wang, W.; Jiang, W.; Zhao, G.P. His23beta and Glu455beta of the Pseudomonas sp. 130 glutaryl-7-amino cephalosporanic acid acylase are crucially important for efficient autoproteolysis and enzymatic catalysis (2004), Protein J., 23, 197-204.
[Raimondi 2003] Raimondi, S.; Forti, L.; Monti, D.; Riva, S. Kinetic resolutions of racemic amines and alcohols catalyzed by an industrial glutaryl-7-aminocephalosporanic acid acylase with unexpected broad substrate specificity (2003), Tetrahedron Asymmetry, 14, 1091-1094.
[Tan 2006] Tan, Q.; Song, Q.; Wei, D. Single-pot conversion of cephalosporin C to 7-aminocephalosporanic acid using cell-bound and support-bound enzymes (2006), Enzyme Microb. Technol., 39, 1166-1172.
[Yau 2006] Yau, M.H.; Wang, J.; Tsang, P.W.; Fong, W.P. J1 acylase, a glutaryl-7-aminocephalosporanic acid acylase from Bacillus laterosporus J1, is a member of the alpha/beta-hydrolase fold superfamily (2006), FEBS Lett., 580, 1465-1471.
[Kim 2006] Kim, J.K.; Yang, I.S.; Shin, H.J.; Cho, K.J.; Ryu, E.K.; Kim, S.H.; Park, S.S.; Kim, K.H. Insight into autoproteolytic activation from the structure of cephalosporin acylase: a protein with two proteolytic chemistries (2006), Proc. Natl. Acad. Sci. USA, 103, 1732-1737.
[Pollegioni 2005] Pollegioni, L.; Lorenzi, S.; Rosini, E.; Marcone, G.L.; Molla, G.; Verga, R.; Cabri, W.; Pilone, M.S. Evolution of an acylase active on cephalosporin C (2005), Protein Sci., 14, 3064-3076.
[Lim 2006] Lim, J.S.; Park, S.W.; Kim, S.W. Thermal and operational characteristics of glutaryl-7-aminocephalosporanic acid acylase immobilized on silica gel modified by epoxide silanization (2006), World J. Microbiol. Biotechnol., 22, 39-44.
[Khatuntseva 2007] Khatuntseva, S.A.; Eldarov, M.A.; Lopatin, S.A.; Zeinalov, O.A.; Skryabin, K.G. Cloning and expression of variants of the glutaryl-7-aminocephalosporic acid acylase of the bacterium Brevundimonas diminuta in Escherichia coli cells (2007), Appl. Biochem. Microbiol., 43, 414-421.
[Sonawane 2006] Sonawane, V.C. Enzymatic modifications of cephalosporins by cephalosporin acylase and other enzymes (2006), Crit. Rev. Biotechnol., 26, 95-120.
[Zhou 2007] Zhou, H.; Yu, H.; Luo, H.; Shi, Y.; Ma, X.; Shen, Z. Inducible and constitutive expression of glutaryl-7-aminocephalosporanic acid acylase by fusion to maltose-binding protein (2007), Enzyme Microb. Technol., 40, 555-562.
[Zheng 2007a] Zheng, H.; Chen, J.; Su, L.; Zhao, Y.; Yang, Y.; Zeng, H.Y.; Xu, G.; Yang, S.; Jiang, W. One-step purification and immobilization of his-tagged GL-7-ACA acylase (2007), Enzyme Microb. Technol., 41, 474-479.
[Otten 2007] Otten, L.G.; Sio, C.F.; Reis, C.R.; Koch, G.; Cool, R.H.; Quax, W.J. A highly active adipyl-cephalosporin acylase obtained via rational randomization (2007), FEBS J., 274, 5600-5610.
[Zheng 2007b] Zheng, H.; Zhu, T.; Chen, J.; Zhao, Y.; Jiang, W.; Zhao, G.; Yang, S.; Yang, Y. Construction of recombinant Escherichia coli D11/pMSTO and its use in enzymatic preparation of 7-aminocephalosporanic acid in one pot (2007), J. Biotechnol., 129, 400-405.
[Khatuntseva 2008] Khatuntseva, S.A.; Eldarov, M.A.; Redo, V.A.; Skryabin, K.G. Purification and immobilization of recombinant variants of Brevundimonas diminuta glutaryl-7-aminocephalosporanic acid acylase expressed in Escherichia coli cells (2008), J. Biotechnol., 133, 123-126.
[Nupura 2008] Nupura, H.; Asmita, T.; Sharath, B.; Asmita, P. Media optimization for the production of cephalosporin C acylase from a novel bacterial source: Alcaligenes xylosoxidans MTCC *491 (2008), Res. J. Biotechnol., 3, 16-21.
[Volonte 2008] Volonte, F.; Marinelli, F.; Gastaldo, L.; Sacchi, S.; Pilone, M.S.; Pollegioni, L.; Molla, G. Optimization of glutaryl-7-aminocephalosporanic acid acylase expression in E. coli (2008), Protein Expr. Purif., 61, 131-137.
[Anandan 2010] Anandan, A.; Vallet, C.; Coyle, T.; Moustafa, I.M.; Vrielink, A. Crystallization and preliminary diffraction analysis of an engineered cephalosporin acylase (2010), Acta Crystallogr. Sect. F, 66, 808-810.
[Tanomand 2009] Tanomand, A.; Abeshov, R.; Farajnia, S. Determination of cephalosporin acylase activity by biological and colorimetric method in bacteria (2009), Afr. J. Biotechnol., 8, 6697-6699.
[Gaurav 2010] Gaurav, K.; Kundu, K.; Kundu, S. Biosynthesis of cephalosporin-C acylase enzyme: optimal media design, purification, and characterization (2010), Artif. Cells Blood Substit. Immobil. Biotechnol., 38, 277-283.
[Cho 2009] Cho, K.J.; Kim, J.K.; Lee, J.H.; Shin, H.J.; Park, S.S.; Kim, K.H. Structural features of cephalosporin acylase reveal the basis of autocatalytic activation (2009), Biochem. Biophys. Res. Commun., 390, 342-348.
[Suzuki 2010] Suzuki, H.; Yamada, C.; Kijima, K.; Ishihara, S.; Wada, K.; Fukuyama, K.; Kumagai, H. Enhancement of glutaryl-7-aminocephalosporanic acid acylase activity of gamma-glutamyltranspeptidase of Bacillus subtilis (2010), Biotechnol. J., 5, 829-837.
[Zhu 2011] Zhu, X.; Luo, H.; Chang, Y.; Su, H.; Li, Q.; Yu, H.; Shen, Z. Characteristic of immobilized cephalosporin C acylase and its application in one-step enzymatic conversion of cephalosporin C to 7-aminocephalosporanic acid (2011), World J. Microbiol. Biotechnol., 27, 823-829.
[Yin 2011] Yin, J.; Deng, Z.; Zhao, G.; Huang, X. The N-terminal nucleophile serine of cephalosporin acylase executes the second autoproteolytic cleavage and acylpeptide hydrolysis (2011), J. Biol. Chem., 286, 24476-24486.
[Wang 2012] Wang, Y.; Yu, H.; Song, W.; An, M.; Zhang, J.; Luo, H.; Shen, Z. Overexpression of synthesized cephalosporin C acylase containing mutations in the substrate transport tunnel (2012), J. Biosci. Bioeng., 113, 36-41.
[Rosini 2012] Rosini, E.; Monelli, C.; Pollegioni, L.; Riva, S.; Monti, D. On the substrate preference of glutaryl acylases (2012), J. Mol. Catal. B, 76, 52-58.
[Luo 2014] Luo, H.; Zhao, H.; Chang, Y.; Wang, Q.; Yu, H.; Shen, Z. Oriented immobilization and characterization of a poly-lysine-tagged cephalosporin C acylase on glyoxyl agarose support (2014), Appl. Biochem. Biotechnol., 175, 2114-2123.
[Golden 2013] Golden, E.; Paterson, R.; Tie, W.; Anandan, A.; Flematti, G.; Molla, G.; Rosini, E.; Pollegioni, L.; Vrielink, A. Structure of a class III engineered cephalosporin acylase: Comparisons with class I acylase and implications for differences in substrate specificity and catalytic activity (2013), Biochem. J., 451, 217-226.
[Conti 2014] Conti, G.; Pollegioni, L.; Molla, G.; Rosini, E. Strategic manipulation of an industrial biocatalyst - evolution of a cephalosporin C acylase (2014), FEBS J., 281, 2443-2455.
[Ma 2013] Ma, X.; Su, E.; Zhu, Y.; Deng, S.; Wei, D. High-level expression of glutaryl-7-aminocephalosporanic acid acylase from Pseudomonas diminuta NK703 in Escherichia coli by combined optimization strategies (2013), J. Biotechnol., 168, 607-615.
[Zhang 2014] Zhang, J.; Yu, H.; Wang, Y.; Luo, H.; Shen, Z. Determination of the second autoproteolytic cleavage site of cephalosporin C acylase and the effect of deleting its flanking residues in the alpha-C-terminal region (2014), J. Biotechnol., 184, 138-145.
[Tian 2017] Tian, Y.; Huang, X.; Li, Q.; Zhu, Y. Computational design of variants for cephalosporin C acylase from Pseudomonas strain N176 with improved stability and activity (2017), Appl. Microbiol. Biotechnol., 101, 621-632 .
[Jobanputra 2015] Jobanputra, A.; Vasait, R. Cephalosporin C acylase from Pseudomonas species production and enhancement of its activity by optimization of process parameters (2015), Biocatal. Agricult. Biotechnol., 4, 465-470 .
[Wei 2015] Wei, Y.; Luo, H.; Chang, Y.; Yu, H.; Shen, Z. Reversible immobilization of cephalosporin C acylase on epoxy supports coated with polyethyleneimine (2015), Biocatal. Biotransform., 33, 250-259 .
[Luo 2017] Luo, H.; Zhu, L.; Chang, Y.; Liu, X.; Liu, Z.; Sun, H.; Li, X.; Yu, H.; Shen, Z. Microenvironmental pH changes in immobilized cephalosporin C acylase during a proton-producing reaction and regulation by a two-stage catalytic process (2017), Biores. Technol., 223, 157-165 .
[Ma 2015] Ma, X.; Su, E.; Deng, S.; Wei, D. An effective method for extraction of glutaryl-7-aminocephalosporanic acid acylase from recombinant E. coli cells (2015), Biotechnol. Bioprocess Eng., 20, 718-724 .
[Chang 2019] Chang, Y.; Tong, S.; Luo, H.; Liu, Z.; Qin, B.; Zhu, L.; Sun, H.; Yu, H.; Shen, Z. Application of ammonium bicarbonate buffer as a smart microenvironmental pH regulator of immobilized cephalosporin C acylase catalysis in different reactors (2019), Biotechnol. Prog., 35, e2846 .
[Conti 2015] Conti, G.; Pollegioni, L.; Rosini, E. One-pot conversion of cephalosporin C by using an optimized two-enzyme process (2015), Catal. Sci. Technol., 5, 1854-1863 .
[Luo 2018] Luo, H.; Han, K.; Chang, Y.; Wang, Y.; Tong, S.; Nie, Z.; Wang, X.; Wei, Y.; Yu, H.; Shen, Z. Effects of inhibitors on the catalysis and immobilization of cephalosporin C acylase (2018), Chem. Biochem. Eng. Q., 32, 125-133 .
[Xu 2018] Xu, Z.; Tian, Y.; Zhu, Y. Computational design of thermostable mutants for cephalosporin C acylase from Pseudomonas strain SE83 (2018), Comput. Chem. Eng., 116, 112-121 .
[Isogai 2015] Isogai, Y.; Nakayama, K. Alteration of substrate selection of antibiotic acylase from beta-lactam to echinocandin (2015), Protein Eng. Des. Sel., 29, 49-56 .
[Ferrario 2019] Ferrario, V.; Fischer, M.; Zhu, Y.; Pleiss, J. Modelling of substrate access and substrate binding to cephalosporin acylases (2019), Sci. Rep., 9, 12402 .